SCN2B (Homo sapiens): relations recorded in HumanCyc
These relations were computed from reaction records, so a cited paper may support only one of the underlying steps.

SCN2B catalyses a step that follows the step catalysed by ATP1A1 [PMID 1309946, 1325650, 2430951, 2477373, 2559024, 2838329 and 51 more]; ATP1A2 [PMID 1309946, 1325650, 2430951, 2477373, 2559024, 2838329 and 51 more]; ATP1A3 [PMID 1309946, 1325650, 2430951, 2477373, 2559024, 2838329 and 51 more]; ATP1A4 [PMID 1309946, 1325650, 2430951, 2477373, 2559024, 2838329 and 51 more]; ATP1B1 [PMID 1309946, 1325650, 2430951, 2477373, 2559024, 2838329 and 51 more]; ATP1B2 [PMID 1309946, 1325650, 2430951, 2477373, 2559024, 2838329 and 51 more]; ATP1B3 [PMID 1309946, 1325650, 2430951, 2477373, 2559024, 2838329 and 51 more]; FXYD2 [PMID 1309946, 1325650, 2430951, 2477373, 2559024, 2838329 and 51 more]; NKAIN1; NKAIN2; NKAIN3; NKAIN4; SLC24A2; SLC24A3; SLC24A4; SLC24A5; SLC8A1; SLC8A2.
SCN2B catalyses a step that precedes the step catalysed by ATP1A1 [PMID 1309946, 1325650, 2430951, 2477373, 2559024, 2838329 and 51 more]; ATP1A2 [PMID 1309946, 1325650, 2430951, 2477373, 2559024, 2838329 and 51 more]; ATP1A3 [PMID 1309946, 1325650, 2430951, 2477373, 2559024, 2838329 and 51 more]; ATP1A4 [PMID 1309946, 1325650, 2430951, 2477373, 2559024, 2838329 and 51 more]; ATP1B1 [PMID 1309946, 1325650, 2430951, 2477373, 2559024, 2838329 and 51 more]; ATP1B2 [PMID 1309946, 1325650, 2430951, 2477373, 2559024, 2838329 and 51 more]; ATP1B3 [PMID 1309946, 1325650, 2430951, 2477373, 2559024, 2838329 and 51 more]; FXYD2 [PMID 1309946, 1325650, 2430951, 2477373, 2559024, 2838329 and 51 more]; NKAIN1; NKAIN2; NKAIN3; NKAIN4; SLC24A2; SLC24A3; SLC24A4; SLC24A5 [PMID 1309946, 1325650, 7720699, 8626462, 8987816, 9037075 and 41 more]; SLC8A1; SLC8A2.
SCN2B controls transport of the chemical sodium(1+) [PMID 1309946, 1325650, 7720699, 8626462, 8987816, 9037075 and 38 more].